EC 2.1.1.398: isoflavone 3'-O-methyltransferase

Class: Transferases (EC 2.-.-.-) > Transferring one-carbon groups (EC 2.1.-.-) > Methyltransferases (EC 2.1.1.-)
Reaction catalysed:
- a 3'-hydroxyisoflavone + S-adenosyl-L-methionine = a 3'-methoxyisoflavone + S-adenosyl-L-homocysteine + H(+)
Rhea reactions: luteolin + S-adenosyl-L-methionine = chrysoeriol + S-adenosyl-L-homocysteine + H(+) (RHEA:14589); quercetin + S-adenosyl-L-methionine = isorhamnetin + S-adenosyl-L-homocysteine + H(+) (RHEA:60944); a 3'-hydroxyisoflavone + S-adenosyl-L-methionine = a 3'-methoxyisoflavone + S-adenosyl-L-homocysteine + H(+) (RHEA:82175); 3',4',7-trihydroxyisoflavone + S-adenosyl-L-methionine = 7,4'-dihydroxy-3'-methoxyisoflavone-7-olate + S-adenosyl-L-homocysteine + H(+) (RHEA:82183)
Comments:
- The enzyme catalyzes a step in the biosynthesis of 3'-methoxypuerarin, an isoflavone with bioactive properties isolated from the roots of the leguminous plant Pueraria lobata var. leguminosa.
- The highest activity has been found for 3'-hydroxydaidzein. The enzyme has low activity on the 3'-hydroxyflavones luteolin and quercetin.
- 3'-hydroxypuerarin is not a substrate.
Pathways recorded on its proteins:
- Flavonoid metabolism (1)

Swiss-Prot proteins (1 in 1 organisms):
- Pueraria montana var. lobata (Kudzu vine) (Pueraria lobata): OMT4 (A0A1L1Z440)
